Avermectin A2a monosaccharide (cpd08771) in ModelSEED biochemistry

formula C42H64O12, charge 0, mass 760.0; SMILES CCC(C)[C@H]1O[C@@]2(C[C@@H]3C[C@@H](C/C=C(\C)[C@@H](O[C@H]4C[C@H](OC)[C@@H](O)[C@H](C)O4)[C@@H](C)/C=C/C=C4\CO[C@@H]5[C@H](OC)C(C)=C[C@@H](C(=O)O3)[C@]45O)O2)C[C@H](O)[C@@H]1C; InChIKey WYNHYWYYKJUGGV-KDLGWSGBSA-N

KEGG C11974

Formed in:
- dTDP-L-oleandrose + Avermectin A2a aglycone <=> H+ + dTDP + Avermectin A2a monosaccharide (rxn04347, EC 2.4.1.-)
Consumed in:
- dTDP-L-oleandrose + Avermectin A2a monosaccharide <=> H+ + dTDP + Avermectin A2a (rxn04348, EC 2.4.1.-)